Possible Homo sapiens genes, matched automatically to the figure's text: EGFR, MTOR, CDK4, SOS1, CDK6
Possible Mus musculus genes, matched automatically to the figure's text: Egfr, ras, Mtor, Cdk4, Sos1, Nras, Cdk6

Caption: A schema of the RAS-RAF-MEK-ERK pathway, the immune microenvironment in RAS-mutant cancer, and potential therapeutic strategies targeting RAS-mutant cancer. Oncogenic RAS signaling promotes PD-L1 expression through stabilization of PD-L1 mRNA, leading to immune escape in the tumor microenvironment. The inhibitors of the RAS-RAF-MEK-ERK pathway and the RAS-PI3K-AKT-mTOR pathway are potential agents to improve survival outcomes in patients with RAS mutations. *Tipifarnib is a farnesyltransferase inhibitor and demonstrated encouraging efficacy (objective response rate: 55%) in patients with head and neck squamous cell carcinoma harboring HRAS mutations.AKT: protein kinase B; CDK: cyclin-dependent kinase; CTLA-4: cytotoxic T-lymphocyte–associated antigen 4; EGFR: epithelial growth factor receptor; ERK: extracellular signal regulated kinase; GDP: guanosine diphosphate; GTP: guanosine triphosphate; HRAS: Harvey rat sarcoma virus oncogene; KRAS: Kirsten rat sarcoma viral oncogene homologue; MEK: mitogen-activated protein kinase; MHC-1: major histocompatibility class I; mRNA: messenger RNA; mTOR: mammalian target of rapamycin; NRAS: neuroblastoma rat sarcoma virus oncogene; PD-1: programmed cell death 1; PD-L1: programmed death-ligand 1; PI3K: phosphatidylinositol 3-kinase; RAF: rapidly accelerated fibrosarcoma; RAS: rat sarcoma virus oncogene; RNA: ribonucleic acid; RTK: receptor tyrosine kinase; SHP2: Src homology 2 domain-containing protein tyrosine phosphatase-2; SOS1: Son of sevenless 1; TCR: T-cell receptor; TKI: tyrosine kinase inhibitor.
Paper: Targeting KRAS: Crossroads of Signaling and Immune Inhibition. Shumei Kato, et al. J Immunother Precis Oncol. 2022 Aug;5(3):68-78. PMC9390702, F1
Pathway figure: Targeting KRAS: Crossroads of Signaling and Immune Inhibition
